Pyruvate fermentation to lactate in Anas platyrhynchos (Mallard) (Anas boschas)

Class: Fermentation

Sub-pathway: (S)-lactate from pyruvate
Step 1 of 1: L-lactate dehydrogenase B chain, gene LDHB, UniProt P13743, EC 1.1.1.27
  (S)-lactate + NAD(+) <=> pyruvate + NADH + H(+) [RHEA:23444]
  Location: Cytoplasm
  Function: Interconverts simultaneously and stereospecifically pyruvate and lactate with concomitant interconversion of NADH and NAD(+).
  Evidence for the pathway: by similarity
